Complex: HOPS tethering complex
Organism: Drosophila melanogaster
Complex Portal accession: CPX-936
Also called: Homotypic fusion and vacuole protein sorting complex

Multisubunit tethering complex involved in endo-lysosomal vesicle trafficking and lysosome biogenesis by cross-linking two membranes, and facilitating the formation of a SNARE complex during fusion. Required for the delivery of vacuolar proteins and homotypic fusion of vacuoles and controls the clearance of late endosomes and autophagosomes during heterophagy and autophagy through promoting fusion of these vesicles with the vacuole. Appears to instigate autophagosome-lysosome fusion by binding autophagosome associated Syx17 (Q9VZC9) and promoting assembly of a trans-SNARE complex Plays a role in crinophagy and eye pigment granule biogenesis.

Gene Ontology: HOPS complex (GO:0030897); endosomal vesicle fusion (GO:0034058); regulation of SNARE complex assembly (GO:0035542)

Components:
- dor (Vacuolar protein sorting-associated protein 18 homolog, UniProt Q24314), 1 copy
- lt (Vacuolar protein sorting-associated protein 41 homolog, UniProt Q7PL76)
- Vps11 (Vacuolar protein sorting-associated protein 11 homolog, UniProt Q8SX81)
- Vps39 (Vacuolar protein sorting-associated protein 39 homolog, UniProt Q9VEA2)
- Vps16A (Vacuolar protein sorting-associated protein 16 homolog, UniProt Q9VHG1)
- car (Vacuolar protein sorting-associated protein 33A, UniProt Q9Y1I2), 1 copy

Evidence: biological system reconstruction evidence based on inference from background scientific knowledge used in manual assertion (ECO:0005547)
References: PMID 31194677, PMID 24554766